phenolphthiocerol/phthiocerol/phthiodiolone dimycocerosyl transferase
KEGG ortholog K23414
Symbol: papA5
EC: 2.3.1.282

[Functional classification]
KEGG Orthology (KO) > Not Included in Pathway or Brite > Unclassified: metabolism > Enzymes with EC numbers
Enzymes > 2. Transferases > 2.3  Acyltransferases > 2.3.1  Transferring groups other than aminoacyl groups > 2.3.1.282  phenolphthiocerol/phthiocerol/phthiodiolone dimycocerosyl transferase

[Genes in model organisms]
Mycobacterium tuberculosis H37Rv: papA5

[References]
Buglino J et al. Crystal structure of PapA5, a phthiocerol dimycocerosyl transferase from Mycobacterium tuberculosis. J Biol Chem 279:30634-42 (2004) doi:10.1074/jbc.M404011200
